# Argininosuccinate lyase (gene ASL, UniProt Q3SZJ0, BMDBP00238)

Organism: Bos taurus
Type: enzyme
EC: 4.3.2.1
General function: Amino acid transport and metabolism

## Reactions
2 Argininosuccinic acid => Fumaric acid + L-Arginine

## Pathways
Amino-acid biosynthesis; Arginine and Proline Metabolism (SMP0087178); Aspartate Metabolism (SMP0087165); L-arginine and fumarate from (N(omega)-L-arginino)succinate: step 1/1; L-arginine biosynthesis; L-arginine from L-ornithine and carbamoyl phosphate: step 3/3.; Nitrogen metabolism; Urea Cycle (SMP0087224)

## Associated metabolites
Argininosuccinic acid; L-Arginine